Rasl11b (MGI:MGI:1916189)
GO-CAM causal activity model. Organism: Mus musculus.

Annotated activities:
- Rasl11b acts causally upstream of or within negative regulation of transforming growth factor beta receptor signaling pathway [PMID 15239668]
- Rasl11b has protein binding; input Bmpr1a [PMID 15239668]
- Rasl11b has protein binding; input Acvr1 [PMID 15239668]
- Rasl11b has protein binding; input Acvr2b [PMID 15239668]
- Rasl11b has protein binding; input Snx1 [PMID 15239668]
- Rasl11b has protein binding; input Bmpr1b [PMID 15239668]
- Rasl11b has transforming growth factor beta receptor binding; input Tgfbr2 [PMID 15239668]
- Rasl11b has transforming growth factor beta receptor binding; input Tgfbr1 [PMID 15239668]